Curated chemical-gene interactions, Comparative Toxicogenomics Database
Organism: Sus scrofa

Interactions in context:
- CAT protein inhibits the reaction [[the compound co-treated with XDH protein] results in increased chemical synthesis of Carbon Monoxide] (PMID 21984542)
- CAT protein results in decreased activity of [the compound co-treated with XDH protein] (PMID 21984542)
- [the compound co-treated with XDH protein] results in increased chemical synthesis of Carbon Monoxide (PMID 21984542)
- [the compound co-treated with XDH protein] results in increased chemical synthesis of Hydrogen Peroxide (PMID 21984542)
- [the compound co-treated with XDH protein] results in increased chemical synthesis of Superoxides (PMID 21984542)
- tempol inhibits the reaction [[the compound co-treated with XDH protein] results in increased chemical synthesis of Carbon Monoxide] (PMID 21984542)
- tempol results in decreased activity of [the compound co-treated with XDH protein] (PMID 21984542)

Effects on cell and tissue processes:
- [deoxynivalenol affects hypoxanthine metabolic process] which affects the abundance of the compound, in Jejunum, Enterocytes, Cell Line (PMID 37257635)

Compound: Hypoxanthine (MeSH D019271)
